SynGO synapse annotation of Kif2c
GO-CAM causal activity model. Organism: Mus musculus.
Rationale: Figure 1d: KIF2C was expressed in all synaptic biochemical fractions prepared from mouse hippocampus, including synaptosomes, presynaptic fractions and PSD. Strongest enrichment was observed in the latter. Figure 1e: confocal immunofluorescence imaging of hippocampal neurons double-labeled for KIF2C and either PSD95 (DLG4) or Bassoon (BSN) showed partial co-localization with both marker proteins, suggesting KIF2C is localized to both pre- and post-synapse.. Experimental description: Results, Figure 1 legend: "Subcellular distribution of KIF2C in mouse hippocampus." Antibody to KIF2C (12139-1-AP, RRID:AB_2877829) was purchased from Proteintech (Rosemont, IL).
Gene products: Kif2c

Annotated activities:
1. activity of Kif2c [cell fractionation, cell-based assay, confocal microscopy, immunodetection assay, qualitative western immunoblotting: PMID 35138249]
   occurs in: presynapse (part of glutamatergic synapse (part of hippocampal formation)) [PMID 35138249]